UDP-N-acetyl-alpha-D-glucosamine biosynthesis in Shewanella sediminis (strain HAW-EB3)

Class: Nucleotide-sugar biosynthesis

Sub-pathway: N-acetyl-alpha-D-glucosamine 1-phosphate from alpha-D-glucosamine 6-phosphate (route II)
Step 2 of 2: Bifunctional protein GlmU, gene glmU (Ssed_4484), UniProt A8G1W3, EC 2.7.7.23, 2.3.1.157
  alpha-D-glucosamine 1-phosphate + acetyl-CoA = N-acetyl-alpha-D-glucosamine 1-phosphate + CoA + H(+) [RHEA:13725]
  N-acetyl-alpha-D-glucosamine 1-phosphate + UTP + H(+) = UDP-N-acetyl-alpha-D-glucosamine + diphosphate [RHEA:13509]
  Cofactors: Mg(2+)
  Location: Cytoplasm
  Evidence for the pathway: by sequence model

Sub-pathway: UDP-N-acetyl-alpha-D-glucosamine from N-acetyl-alpha-D-glucosamine 1-phosphate
Step 1 of 1: Bifunctional protein GlmU, gene glmU (Ssed_4484), UniProt A8G1W3, EC 2.7.7.23, 2.3.1.157
  alpha-D-glucosamine 1-phosphate + acetyl-CoA = N-acetyl-alpha-D-glucosamine 1-phosphate + CoA + H(+) [RHEA:13725]
  N-acetyl-alpha-D-glucosamine 1-phosphate + UTP + H(+) = UDP-N-acetyl-alpha-D-glucosamine + diphosphate [RHEA:13509]
  Cofactors: Mg(2+)
  Location: Cytoplasm
  Function: Catalyzes the last two sequential reactions in the de novo biosynthetic pathway for UDP-N-acetylglucosamine (UDP-GlcNAc). The C-terminal domain catalyzes the transfer of acetyl group from acetyl coenzyme A to glucosamine-1-phosphate (GlcN-1-P) to produce N-acetylglucosamine-1-phosphate (GlcNAc-1-P), which is converted into UDP-GlcNAc by the transfer of uridine 5-monophosphate (from uridine 5-triphosphate), a reaction catalyzed by the N-terminal domain.
  Evidence for the pathway: by sequence model
